MNXR151887: R06790

Reaction: 4-hydroxyphenylacetate = phenyl acetate
Not balanced or not checked.
Compounds:
- 4-hydroxyphenylacetate (MNXM735208; chebi:48999), C8H7O3, charge -1, SMILES O=C([O-])CC1=CC=C(O)C=C1
- phenyl acetate (MNXM737266; chebi:8082), C8H8O2, charge 0, SMILES CC(=O)OC1=CC=CC=C1

The same reaction in each source database:
- ModelSEED rxn04605 (R06790): PACT = 4-Hydroxyphenylacetate
